2-Hydroxymethylserine
KEGG compound C03059

[Properties]
* Formula: C4H9NO4
* Exact mass: 135.0532
* Mol weight: 135.1186

[Cross-references]
* PubChem: 5959
* ChEBI: 28187
* NIKKAJI: J1.292.679K
